8,12-diethyl-3-vinylbacteriochlorophyllide d (cpd41741) in ModelSEED biochemistry

formula C34H33MgN4O3, charge -1; SMILES C=Cc1c(C)c2[n]3c1=CC1=[N+]4C(=Cc5c(CC)c6c7[n]5[Mg-2]34[N+]3=C(C=2)[C@@H](C)[C@H](CCC(=O)[O-])C3=C7CC6=O)C(CC)=C1C; InChIKey AWMSUHGLLRQEAO-IUNYAEPBSA-N

Synonyms: {3-[(3S,4S)-9-ethenyl-14,18-diethyl-4,8,13-trimethyl-20-oxophorbin-3-yl-kappa(4)N(23),N(24),N(25),N(26)]propanoato(3-)}magnesate(1-)

ChEBI 90964

Formed in:
- S-Adenosyl-L-methionine + 8-ethyl-12-methyl-3-vinylbacteriochlorophyllide d <=> S-Adenosyl-homocysteine + H+ + 8,12-diethyl-3-vinylbacteriochlorophyllide d (rxn52756)
Consumed in:
- S-Adenosyl-L-methionine + 8,12-diethyl-3-vinylbacteriochlorophyllide d <=> S-Adenosyl-homocysteine + H+ + 12-ethyl-8-propyl-3-vinylbacteriochlorophyllide d (rxn52757)